The PPP in insulin resistance
The Role of the Pentose Phosphate Pathway in Diabetes and Cancer. Tongxin Ge, et al. Front Endocrinol (Lausanne). 2020;11:365. PMC7296058, Figure 2

The role of the PPP in insulin resistance. (A) CARKL is highly expressed in M2 macrophages, limiting the PPP flux by inhibiting G6PD. M2 macrophages release anti-inflammatory mediators including IL-10 and arginase 1 to maintain insulin sensitivity. Decreased G6PD in adipocytes suppresses inflammation and ameliorates insulin resistance. (B) FFAs and pro-inflammatory cytokines including TNF-α, IL-1β, and resistin increase G6PD expression in both adipocytes and M1 macrophages, which stimulate inflammatory responses leading to insulin resistance.
